Organism: Polaromonas sp. JS666
Source: RegPrecise 3
Regulator type: Transcription factor
Size: 2 genes in 1 operons
Method: comparative genomics reconstruction; positions are relative to the first gene's start codon

Regulated operons:
- COG2863-COG3258. Sites: ATCTGATATGGTTTT-(9)-ATCTGATGCTTACGC at -68 (score 9.2); ATCTGATGCTTACGC-(9)-ATGTGAGGCATGATT at -44 (score 7.3). Genes: COG2863 (Bpro_3448): Probable cytochrome c2; COG3258 (Bpro_3449): Putative diheme cytochrome c-553.

Regulon: YdcR regulon
Regulator family: GntR/MocR
Regulator locus tag: Bpro_3442
Regulog: YdcR - Comamonadaceae
